Organism: Mus musculus

Ligands in cell-cell communication lists:
Tnfsf14 (Tumor necrosis factor ligand superfamily member 14): listed by Baccin 2020, Cain 2020, CellChatDB v2, CellTalkDB, ConnectomeDB2025, LIANA mouse consensus, NicheNet v1, OmniPath ligrecextra, Skelly 2018, Yuzwa 2016; LIGHT signalling; secreted signaling; KEGG: mmu04060; inferred from the human pair; stimulation; Cytokine; secreted ligand; curators' verdict: correct; PMID 16557300, 10799510, 26977880, 10318773, 9739048, 9462508, 12571250, 11239407
Ltb (Lymphotoxin-beta): listed by Baccin 2020, Cain 2020, CellTalkDB, ConnectomeDB2025, Ding 2016, NicheNet v1, OmniPath ligrecextra, Skelly 2018, Yuzwa 2016; inferred from the human pair; stimulation; Cytokine; membrane ligand; curators' verdict: correct; PMID 7594541, 9317127, 7995952, 8171323, 12387745, 7916655, 24248355
Lta (Lymphotoxin-alpha): listed by Baccin 2020, Cain 2020, CellTalkDB, ConnectomeDB2025, NicheNet v1, OmniPath ligrecextra, Skelly 2018, Yuzwa 2016; stimulation; Cytokine; secreted ligand; curators' verdict: not expressed; PMID 9625757, 8171323, 7594541, 7995952
Tnf (Tumor necrosis factor): listed by Baccin 2020, Cain 2020, NicheNet v1, OmniPath ligrecextra, Skelly 2018, Yuzwa 2016; Cytokine; both ligand; curators' verdict: correct; PMID 8171323, 24636534
Lta+Ltb: listed by CellChatDB v2, LIANA mouse consensus; LT signalling; secreted signaling; PMID 24248355

Receptor: Ltbr
Protein name: Tumor necrosis factor receptor superfamily member 3